MNXR129552: omega-amidase

Reaction: ethanol + N-Methyl-glutaramate = diethyl glutarate + methylamine
Not balanced or not checked.
Compounds:
- ethanol (MNXM1108092; chebi:16236), C2H6O, charge 0, SMILES CCO
- N-Methyl-glutaramate (MNXM163861; sabiorkM:25093)
- diethyl glutarate (MNXM155330; chebi:87319), C9H16O4, charge 0, SMILES CCOC(=O)CCCC(=O)OCC
- methylamine (MNXM255; chebi:59338), CH6N, charge 1, SMILES [H]C([H])([H])[N+]([H])([H])[H]
EC numbers: 3.5.1.3 (omega-amidase)

The same reaction in each source database:
- SABIO-RK 10244: Methylamine + Ethyl glutarate = Ethanol + N-Methyl-glutaramate
